Text mining of the figure suggests these Homo sapiens genes: AR, ALDH2, CTNNBIP1

Caption: Schematic of DA catabolism. DA catabolism yields DOPAL, which undergoes oxidation to an acid (DOPAC) or reduction to an alcohol (DOPET) as a minor pathway. Increased cytosolic DA or impairment of aldehyde metabolism yields elevated levels of the reactive and toxic intermediate, DOPAL.
Paper: Nitrative and Oxidative Stress in Toxicology and Disease. Ruth A. Roberts, et al. Toxicol Sci. 2009 Nov;112(1):4-16. PMC2769059, F6
Pathway figure: Schematic of DA catabolism
